# V-type H+-transporting ATPase 21kDa proteolipid subunit
KEGG ortholog K03661
Symbol: ATPeV0B, ATP6F

## Pathways
* Oxidative phosphorylation (map00190)
* Metabolic pathways (map01100)
* Lysosome (map04142)
* Phagosome (map04145)
* Synaptic vesicle cycle (map04721)
* Vibrio cholerae infection (map05110)
* Epithelial cell signaling in Helicobacter pylori infection (map05120)
* Tuberculosis (map05152)
* Human papillomavirus infection (map05165)
* Rheumatoid arthritis (map05323)

## Modules
* V-type ATPase, eukaryotes (M00160)

## Genes in model organisms
* Homo sapiens (human): ATP6V0B
* Mus musculus (house mouse): Atp6v0b
* Drosophila melanogaster (fruit fly): VhaPPA1-1, 3R:complement(14899606..>14900277) VhaPPA1-2
* Caenorhabditis elegans (nematode): vha-4
* Saccharomyces cerevisiae (budding yeast): VMA16
* Arabidopsis thaliana (thale cress): AT2G25610, AT4G32530
* Rattus norvegicus (rat): Atp6v0b
* Danio rerio (zebrafish): atp6v0b
* Schizosaccharomyces pombe (fission yeast): vma16
* Oryza sativa japonica (Japanese rice): 4327731

## Cross-references
* COG: COG0636
* TC: 3.A.2.2

## References
* Cipriano DJ et al. Structure and regulation of the vacuolar ATPases. Biochim Biophys Acta 1777:599-604 (2008) doi:10.1016/j.bbabio.2008.03.013
* Jefferies KC et al. Function, structure and regulation of the vacuolar (H+)-ATPases. Arch Biochem Biophys 476:33-42 (2008) doi:10.1016/j.abb.2008.03.025
* Nishigori H et al. Identification and characterization of the gene encoding a second proteolipid subunit of human vacuolar H(+)-ATPase (ATP6F). Genomics 50:222-8 (1998) PMID:9653649
* Aviezer-Hagai K et al. Biochemical support for the V-ATPase rotary mechanism: antibody against HA-tagged Vma7p or Vma16p but not Vma10p inhibits activity. J Exp Biol 206:3227-37 (2003) doi:10.1242/jeb.00543
